Category: chemokine
Organism: Homo sapiens
Source: ICELLNET, functional category of intercellular communication
Parent category: ligand

Members (50):
CCL1, CCL11, CCL13, CCL14, CCL15, CCL16, CCL17, CCL18, CCL19, CCL2, CCL20, CCL21, CCL22, CCL23, CCL24, CCL25, CCL26, CCL27, CCL28, CCL3, CCL3L1, CCL4, CCL4L1, CCL5, CCL7, CCL8, CX3CL1, CXCL1, CXCL10, CXCL11, CXCL12, CXCL13, CXCL14, CXCL2, CXCL3, CXCL5, CXCL6, CXCL8, CXCL9, DEFB1, DEFB103B, DEFB106B, DEFB4A, JAML, PF4, PF4V1, PPBP, RARRES2, XCL1, XCL2